Imbalanced salty and sweet taste responses
Key event 1856, AOP-Wiki

Level of organisation: Tissue
Upstream events: Increased Angiotensin II
Downstream events: Impaired gustatory nerve

Part of:
- Binding of viral S-glycoprotein to ACE2 receptor leading to dysgeusia (AOP 381, as key event)